Text mining of the figure suggests these Caenorhabditis elegans genes: met-2, clpp-1, sma-2, lin-65, jmjd-1.2, jmjd-3.1, dve-1, haf-1, ubl-5, hda-1, atfs-1

Caption: mtUPR signaling in C. elegans. When an accumulation of misfolded and unfolded proteins occurs in mitochondria, the CLPP-1 protease is activated and hydrolyzes these proteins into smaller peptides, which are then transported to the IMS by HAF-1. This decreases the transport of the transcription factor ATFS-1 into the mitochondria, causing it to accumulate in the cytoplasm and translocate to the nucleus. In this organelle, ATFS-1 activates the transcription of mtUPR-related genes. Moreover, mtUPR involves two transcription factors, DVE-1 and UBL-5, that, in response to mitochondrial stress, are transported from the cytoplasm to the nucleus, where they form a complex that promotes the transcription of mtUPR-associated genes. In addition, mtUPR is dependent on several mechanisms of chromatin remodeling. Firstly, this stress response pathway is subject to methylation regulation by the histone methylase MET-2, which is activated in response to mitochondrial damage. This activation allows its cofactor LIN-65 to enter the nucleus, where it carries out H3K9 methylation. While most of the chromatin condenses as a result, some regions remain open, and it is in these regions that the complex formed by DVE-1 and UBL-5 binds to promote transcription of mtUPR-related genes. Furthermore, the histone deacetylase HDA-1 also contributes to chromatin decondensation, as do the histone demethylases JMJD-1.2 and JMJD-3.1, allowing for the binding of the DVE-1/UBL-5 complex and triggering the transcription of molecular chaperones and proteases to restore mitochondrial function. Arrow: activation or induction of the subsequent process
Paper: Mitochondrial Quality Control via Mitochondrial Unfolded Protein Response (mtUPR) in Ageing and Neurodegenerative Diseases. Paula Cilleros-Holgado, et al. Biomolecules. 2023 Dec;13(12). PMC10741690, F4
Pathway figure: mtUPR signaling in C
